Organism: Stachybotrys chartarum IBT 7711
Core enzymes: HR-PKS

Genes, in cluster order
- SAT11 (S7711_09749; KEY67210.1; 526 aa, +): cytochrome P450 monooxygenase SAT11
- SAT12 (S7711_09750; KEY67211.1; 573 aa, -): acetyltransferase SAT12
- SAT13 (S7711_09751; KEY67212.1; 2383 aa, +): polyketide synthase SAT13
- SAT14 (S7711_09752; KEY67213.1; 455 aa, -): acetyltransferase SAT14
- SAT15 (S7711_11460; KEY67214.1; 489 aa, +): transcription factor SAT15
- SAT16 (S7711_09753; KEY67215.1; 184 aa, +): truncated acetyltransferase SAT16

References: PMID 25015739, doi:10.1186/1471-2164-15-590

The cluster makes satratoxin (FunBGCs FBGC00216).